Igf2bp1 (MGI:MGI:1890357)
GO-CAM causal activity model. Organism: Mus musculus.

Annotated activities:
- Igf2bp1 acts causally upstream of or within neuronal stem cell population maintenance [mutant phenotype: PMID 24192035]
- Igf2bp1 acts causally upstream of or within pallium cell proliferation in forebrain [mutant phenotype: PMID 24192035]